Organism: Homo sapiens
Source: Wang, function

Members (21):
AIFM1, AKR1C2, APOF, HGS, HTT, KPNB1, NUP153, NUP214, PITPNA, RALB, SLC1A3, SLC25A4, SLC6A9, SLC9A1, SNX1, SNX2, SNX4, SNX6, STXBP1, VIM, XPO1

Category: Transporter